Partial intracellular metabolic pathways associated with MVA biosynthesis
Advances in microbial mevalonolactone production: from fermentative mevalonate accumulation to downstream lactonization. Hao Tang, et al. Eng Microbiol. 2026 Mar;6(1). PMC13064465, F5

Partial intracellular metabolic pathways associated with MVA biosynthesis. Genes involved in MVA biosynthesis are labeled next to the arrows. The mvaE gene encodes a bifunctional enzyme with both AACoAT and HMGR activities; ERG10/PAT1 encode AACoAT; the mvaS and ERG13 genes encode HMGS; HMG1/HMG2/HMGR encode HMGR
